pafah1b1b (ZFIN:ZDB-GENE-040116-3)
Organism: Danio rerio
Type: Gene Ontology causal activity model

Annotated activities:
- pafah1b1b acts causally upstream of or within nuclear migration [PMID 17785424]
- pafah1b1b acts causally upstream of or within photoreceptor cell maintenance [PMID 17785424]
- pafah1b1b acts causally upstream of or within brain morphogenesis [PMID 19657569]
- pafah1b1b acts causally upstream of or within apical protein localization [PMID 17785424]
Other statements:
- pafah1b1b (located in cytoplasm) [PMID 19657569]